Organism: Listeria innocua serovar 6a (strain ATCC BAA-680 / CLIP 11262)

Member: Elongation factor P, gene efp (lin1392), UniProt P64033
  Location: Cytoplasm
  Function: Involved in peptide bond synthesis. Stimulates efficient translation and peptide-bond synthesis on native or reconstituted 70S ribosomes in vitro. Probably functions indirectly by altering the affinity of the ribosome for aminoacyl-tRNA, thus increasing their reactivity as acceptors for peptidyl transferase.
  Evidence for the pathway: by sequence model

Pathway: polypeptide chain elongation (protein biosynthesis) in Listeria innocua serovar 6a (strain ATCC BAA-680 / CLIP 11262).
